Text mining of the figure suggests these Homo sapiens genes: NDUFAB1, CPAT1, BMP1, PRCP, PGPEP1, NEUROD1, TUBB4B

Caption: Proposed biosynthetic pathway for diperamycin. PKS and NRPS similar domains are shown in the same color. Crossed domains indicate they are inactive.The biosynthesis would start by synthesizing the C15 polyketide chain using the Type I PKS DpnP. This comprises four subunits, each one containing one module (M): DpnP1, which corresponds to the loading module (LM), and DpnP2, DpnP3 and DpnP4, which correspond to the extension modules M2, M3 and M4, respectively. All modules contain the minimal three domains of a modular PKS: a β-ketoacyl synthase (KS), an acyltransferase (AT) and an acyl carrier protein (ACP). Moreover, DpnP2 and DpnP3 have a ketoreductase (KR) and a dehydratase (DH) domain, and DpnP3 has an additional enoyl reductase (ER) domain. All ACPs contain a conserved serine residue for attachment of the phosphopantetheine arm [21]. The KS domain of the extension modules features the catalytic triad C-H-H, essential for the decarboxylative condensation of acyl units during the elongation of the polyketide chain [22]. In the KS domain of the DpnP1 LM, the cysteine residue is replaced by glutamine, constituting a ketosynthase-like decarboxylase domain (KSQ) [23]. Analyses of AT domains indicate that all contain the GHSxGE motif around the catalytic serine, that the DpnP1 and DpnP4 ATs contain the amino acid sequence YASH specific for methyl-malonyl- Coenzyme A (CoA) and that DpnP3 contains the amino acid sequence HAFH for malonyl-CoA [24]. The AT in DpnP2 does not contain any of those motifs, suggesting that this AT would recognize neither malonyl-CoA nor methyl-malonyl-CoA, but another acyl-CoA. DPN includes an unusual octanoyl unit in the polyketide chain that would be incorporated by DpnP2. These units are usually derived from hexylmalonyl-CoA [25]. This extender unit is also involved in the biosynthesis of some polyketides such as filipin [26] or cinnabaramide A [27]. A comparison between the AT from DpnP2 and the corresponding ATs from PteA5 (filipin) and CinA (cinnabaramide A) highlights the amino acid sequence AGHS in DpnP2, PteA5 and CinA, which could be a specific motif for hexylmalonyl-CoA. The KR domains of DpnP2 and DpnP3 contain the Nicotinamide Adenine Dinucleotide Phosphate (NADPH)-binding site and the catalytic triad K-S-Y. They can be classified into the KR B1 type based on the presence of the amino acid sequence LDD and the absence of a proline residue next to the catalytic tyrosine [24,28]. According to this, the configurations of hydroxy groups in the resulting intermediates would be (2R,3R) 3-hydroxy-2-methylacyl [24,28,29]. The DH domain of DpnP3 contains the catalytic histidine in the HxxxGxxxxP motif and the invariant tyrosine in the amino acid sequence YGP [24], while the DH domain of DpnP2 only preserves the first motif, which suggests that this DH domain is inactive. The ER domain of DpnP3 contains the NADPH-binding site and a valine residue at position 52′, which suggests the formation of a (2R) product [29,30]. Therefore, the domain composition of modules from DpnP PKS correlates well with the structure of the C15 polyketide chain of DPN. The only disagreement is that, according to the structure of DPN, the biosynthesis of the polyketide moiety would start with acetate, while the AT from the LM DpnP1 would specify for methyl-malonate-CoA. Curiously enough, this discrepancy also occurs in aurantimycin biosynthesis [18,20]. While the aurantimycin compound contains an acetate starter unit, after performing an analysis of the AT domain from the LM ArtO encoded by the aurantimycin BGC (art), it was revealed that it would also specify for methyl-malonyl-CoA
Paper: Unearthing a Cryptic Biosynthetic Gene Cluster for the Piperazic Acid-Bearing Depsipeptide Diperamycin in the Ant-Dweller Streptomyces sp. CS113. Coral García-Gutiérrez, et al. Int J Mol Sci. 2024 Feb;25(4). PMC10888640, F6
Pathway figure: Proposed biosynthetic pathway for diperamycin
